ciprofibrate
Mus musculus, Comparative Toxicogenomics Database, MeSH C019304

Ciprofibrate results in increased expression of mRNA:
- Acaa1a, Acox1, Adamts1, Aig1, Anxa2, Apcs, Cbr1, Cd36, Cd63, Col4a2, Crat, Ctsb, Ctsl, Cyp4a10, Cyp4a14, Ehhadh, Ets2, Fabp4, Hdac1, Hsd17b11, Igfbp1, Igfbp2, Impact, Itln1, Krt8, Lcn2, Lgals3bp, Lpcat3, Lpl, Ly6d, Palmd, Pdk4, Pex11a, Plin2, Plscr1, Rbm3, Rpl12, Slc16a1, Slc4a4, Sqstm1, Tagln2, Tm4sf4, Vnn3 (PMID 12771043)
- Acot1, Acot2, Acot3, Acot4, Cpt1b, Cpt2, Fabp1, Retsat, Slc25a34 (PMID 27225895)
- Abcb1a, Abcb1b, Abcb4, Hmgcs2 (PMID 12381268)
- Aldh1a1, Aldh1a7, Aldh3a2, Aldh9a1 (PMID 17998271)
- Ugt1a1, Ugt1a6a, Ugt1a9, Ugt2b36 (PMID 19144771)
- Gstk1, Gstt2, Mgst1 (PMID 18723825)
- Abcc3 (PMID 15833929)
- Nr1i3 (PMID 25949234)
- Ppara (PMID 17627975)

Ciprofibrate results in decreased expression of mRNA:
- Baat, C4bp, C9, Cxcl12, Cyp26a1, Cyp2c29, Cyp2c50, Cyp4f14, Cyp7b1, Elovl3, Hsd3b3, Il1rap, Mup1, Myh1, Nr1h3, Oat, Orm2, Pah, Phlda1, Selenbp2, Slc37a4, Trpv2 (PMID 12771043)
- Slco1b2, Slco2a1, Slco2b1 (PMID 15919853)
- Pon1, Pon2 (PMID 22653878)
- Cyp1a2 (PMID 17962186)
- Cyp2b10 (PMID 27225895)
- Slco1a1 (PMID 12381268)

Ciprofibrate analog results in increased expression of mRNA:
- Fos, Jun, Junb (PMID 8764118)
- Ptgs2 (PMID 9013627)

Ciprofibrate results in decreased expression of protein:
- Abcb11, Slc10a1, Slco1a1 (PMID 12381268)

Ciprofibrate results in increased activity of protein:
- Nr1i3, Ppara (PMID 30203046)
- Nfe2l2 (PMID 30114225)

Ciprofibrate results in increased expression of protein:
- Abcb4 (PMID 12381268)

Ciprofibrate affects the localization of protein:
- Nr1i3 (PMID 17962186)

Ciprofibrate analog results in increased expression of protein:
- Ptgs2 (PMID 9013627)

Ciprofibrate results in decreased activity of protein:
- Stat5b (PMID 30114225)

Interactions in context:
- [ciprofibrate binds to PPARA protein] which results in increased expression of ABCC3 mRNA (PMID 15833929)
- ciprofibrate inhibits the reaction [Phenobarbital results in increased expression of CYP1A2 mRNA] (PMID 17962186)
- ciprofibrate inhibits the reaction [1,4-bis(2-(3,5-dichloropyridyloxy))benzene promotes the reaction [NR1I3 protein binds to CYP2B10 promoter]] (PMID 17962186)
- ciprofibrate inhibits the reaction [Phenobarbital results in increased expression of CYP2B10 mRNA] (PMID 17962186)
- ciprofibrate inhibits the reaction [Phenobarbital results in increased expression of CYP3A11 mRNA] (PMID 17962186)
- ciprofibrate inhibits the reaction [Lipopolysaccharides results in increased secretion of IL12B protein] (PMID 15968640)
- ciprofibrate inhibits the reaction [Lipopolysaccharides results in increased secretion of IL1B protein] (PMID 15968640)
- 1-(5-Isoquinolinesulfonyl)-2-Methylpiperazine inhibits the reaction [ciprofibrate analog results in increased expression of JUNB mRNA] (PMID 8764118)
- NFKB1 results in increased susceptibility to ciprofibrate (PMID 16434500)
- ciprofibrate binds to and results in increased activity of PPARA protein (PMID 15919853, 15968640, 16731579)
- PPARA protein affects the susceptibility to ciprofibrate (PMID 18375545)
- ciprofibrate inhibits the reaction [Lipopolysaccharides results in increased secretion of TNF protein] (PMID 15968640)

Effects on cell and tissue processes:
- ciprofibrate results in increased cell population proliferation, in Liver (PMID 16434500)
- NFKB1 affects the reaction [ciprofibrate results in increased cell population proliferation], in Liver (PMID 16434500)
